Pathway figure: Envelope stress is a trigger of CRISPR RNA-mediated DNA silencing in Escherichia coli
Paper: Envelope stress is a trigger of CRISPR RNA-mediated DNA silencing in Escherichia coli. Ritsdeliz Perez-Rodriguez, et al. Mol Microbiol. ;79(3):584-599. PMC3040579, F8

Caption: Following an attack by a phage or the aberrant expression of a secreted or membrane protein, envelope stress response systems, such as the two-component BaeSR signal transduction pathway, are activated. An activated response regulator, for instance phosphorylated BaeR (BaeR-P), triggers expression of the Cas proteins and perhaps also the transcription of full-length CRISPR RNA. Full-length CRISPR RNA is recognized by the CasCDE core complex and processed to produce small guide RNAs (crRNAs), which have a uniformly processed 5′ end and a variable 3′ end. CasE or perhaps the entire CasCDE ternary complex remain associated with the processed crRNAs and may be guided to the target DNA to initiate DNA degradation. Whether CasCDE is a landmark to attract other effector proteins such as CasA and CasB through transient interactions is currently unclear but additional enzymes are necessary as CasE or CasE-containing complexes do not exhibit any measurable DNase activity. Nonetheless, silencing by the Cas effector complex is achieved by base-pairing between the crRNA and the DNA target, which may occur during active replication of phage genome or plasmid DNA. Finally, a small number of bacteria acquire new spacers derived from the foreign DNA (marked by an asterisk), leading to survival by CRISPR RNA-mediated degradation of DNA.
